Pathway figure: Regulatory cascade of MIR211 involving the BRAF/ERK5/DUSP and PDK4
Paper: The Paradoxical Behavior of microRNA-211 in Melanomas and Other Human Cancers. Animesh Ray, et al. Front Oncol. 2020;10:628367. PMC7897698, F2
Text mining of the figure suggests these Homo sapiens genes: BIRC2, MIR211, PDK4
Text mining of the figure suggests these Mus musculus genes: Apk, Birc2, Mir211, Pdk4

Caption: The regulatory cascade of MIR211 involving the BRAF/ERK5/DUSP and PDK4. MIR211 is a negative regulator of at least two negative regulators (BIRC2, DUSP6 and possibly other DUSP mRNAs) of the ERK5/MEK signaling pathway. The latter is involved in resistance of melanoma to vemurafenib and cobimetinib. PDK4 is a pyruvate dehydrogenase kinase, which inactivates pyruvate dehydrogenase (PDH) by phosphorylation, which therefore cannot catalyze the entry of pyruvate to tricarboxylic acid (TCA) cycle. Metabolites of the TCA cycle induces lipid biosynthesis and inhibits hypoxia inducing factor HIF1α, which is a transcriptional activator of ERRβ, which in turn is a transcriptional activator of PDK4 gene. Evidence for these pathways are obtained from Lee et al. (2016 and 2020) (, ).
